iJO1366: Alternate Carbon Metabolism
Organism: Escherichia coli str. K-12 substr. MG1655
195 reactions and 178 genes.

reaction | equation | compartment | EC | gene rule | PMID
A5PISO: Arabinose-5-phosphate isomerase | D-Ribulose 5-phosphate <=> D-Arabinose 5-phosphate | cytosol | 5.3.1.13 | kdsD [b3197] or gutQ [b2708] | -
AAMYL: Alpha-amylase | 1,4-alpha-D-glucan => Maltohexaose | cytosol | - | amyA [b1927] | -
AMALT4: Amylomaltase (maltohexaose) | Maltose + Maltohexaose => D-Glucose + Maltoheptaose | cytosol | 2.4.1.25 | malQ [b3416] | -
GLCATr: D-glucose O-acetyltransferase | Acetyl-CoA + D-Glucose <=> 6-Acetyl-D-glucose + CoA | cytosol | 2.3.1.79 | maa [b0459] | -
XYLI2: Xylose isomerase | D-Glucose <=> D-Fructose | cytosol | 5.3.1.5 | xylA [b3565] | -
HEX7: Hexokinase (D-fructose:ATP) | ATP + D-Fructose => ADP + D-Fructose 6-phosphate + H+ | cytosol | 2.7.1.1, 2.7.1.4 | mak [b0394] | -
ALLULPE: Allulose 6-phosphate epimerase | Allulose 6-phosphate <=> D-Fructose 6-phosphate | cytosol | 5.1.3.- | alsE [b4085] | -
F6PP: D-fructose 6-phosphate phosphatase | D-Fructose 6-phosphate + H2O => D-Fructose + Phosphate | cytosol | - | ybiV [b0822] | -
M1PD: Mannitol-1-phosphate 5-dehydrogenase | D-Mannitol 1-phosphate + NAD+ <=> D-Fructose 6-phosphate + H+ + NADH | cytosol | 1.1.1.17 | mtlD [b3600] | -
MAN6PI: Mannose-6-phosphate isomerase | D-Mannose 6-phosphate <=> D-Fructose 6-phosphate | cytosol | 5.3.1.8 | manA [b1613] | -
SBTPD: Sorbitol-6-phosphate dehydrogenase | NAD+ + D-Sorbitol 6-phosphate <=> D-Fructose 6-phosphate + H+ + NADH | cytosol | 1.1.1.140 | srlD [b2705] | -
MLTG5: Maltodextrin glucosidase (maltoheptaose) | H2O + Maltoheptaose => D-Glucose + Maltohexaose | cytosol | 3.2.1.20 | malZ [b0403] | -
MLTG4: Maltodextrin glucosidase (maltohexaose) | H2O + Maltohexaose => D-Glucose + Maltopentaose | cytosol | 3.2.1.20 | malZ [b0403] | -
AMALT3: Amylomaltase (maltopentaose) | Maltose + Maltopentaose => D-Glucose + Maltohexaose | cytosol | 2.4.1.25 | malQ [b3416] | -
MLTP2: Maltodextrin phosphorylase (maltohexaose) | Maltohexaose + Phosphate <=> D-Glucose 1-phosphate + Maltopentaose | cytosol | 2.4.1.1 | malP [b3417] | -
MLTP1: Maltodextrin phosphorylase (maltopentaose) | Maltopentaose + Phosphate <=> D-Glucose 1-phosphate + Maltotetraose | cytosol | 2.4.1.1 | malP [b3417] | -
MLTP3: Maltodextrin phosphorylase (maltoheptaose) | Maltoheptaose + Phosphate <=> D-Glucose 1-phosphate + Maltohexaose | cytosol | 2.4.1.1 | malP [b3417] | -
PGMT: Phosphoglucomutase | D-Glucose 1-phosphate <=> D-Glucose 6-phosphate | cytosol | 5.4.2.2, 5.4.2.8, 5.4.2.5 | yqaB [b2690] or pgm [b0688] | -
FRULYSDG: Fructoselysine phosphate deglycase | Fructoselysine Phosphate + H2O <=> D-Glucose 6-phosphate + L-Lysine | cytosol | - | frlB [b3371] | -
TRE6PS: Alpha,alpha-trehalose-phosphate synthase (UDP-forming) | D-Glucose 6-phosphate + UDPglucose => H+ + Alpha,alpha'-Trehalose 6-phosphate + UDP | cytosol | 2.4.1.15 | otsA [b1896] | -
TRE6PH: Trehalose-6-phosphate hydrolase | H2O + Alpha,alpha'-Trehalose 6-phosphate => D-Glucose 6-phosphate + D-Glucose | cytosol | 3.2.1.93, 3.2.1.122 | treC [b4239] | -
TRE6PP: Trehalose-phosphatase | H2O + Alpha,alpha'-Trehalose 6-phosphate => Phosphate + Trehalose | cytosol | 3.1.3.12 | otsB [b1897] | -
TREH: Alpha,alpha-trehalase | H2O + Trehalose => 2 D-Glucose | cytosol | 3.2.1.28 | treF [b3519] | -
UGLT: UDPglucose--hexose-1-phosphate uridylyltransferase | Alpha-D-Galactose 1-phosphate + UDPglucose <=> D-Glucose 1-phosphate + UDPgalactose | cytosol | 2.7.7.12 | galT [b0758] | -
UDPG4E: UDPglucose 4-epimerase | UDPglucose <=> UDPgalactose | cytosol | 5.1.3.2 | galE [b0759] | -
AMALT2: Amylomaltase (maltotetraose) | Maltose + Maltotetraose => D-Glucose + Maltopentaose | cytosol | 2.4.1.25 | malQ [b3416] | -
MLTG3: Maltodextrin glucosidase (maltopentaose) | H2O + Maltopentaose => D-Glucose + Maltotetraose | cytosol | 3.2.1.20, 3.2.1.74 | malZ [b0403] | -
MLTG2: Maltodextrin glucosidase (maltotetraose) | H2O + Maltotetraose => D-Glucose + Maltotriose | cytosol | - | malZ [b0403] | -
AMALT1: Amylomaltase (maltotriose) | Maltose + Maltotriose => D-Glucose + Maltotetraose | cytosol | 2.4.1.25 | malQ [b3416] | -
MLTG1: Maltodextrin glucosidase (maltotriose) | H2O + Maltotriose => D-Glucose + Maltose | cytosol | 3.2.1.20 | malZ [b0403] | -
MALTATr: Maltose O-acetyltransferase | Acetyl-CoA + Maltose <=> Acetyl-maltose + CoA | cytosol | 2.3.1.79 | maa [b0459] | -
AAMYLpp: Alpha-amylase (periplasm) | 1,4-alpha-D-glucan => Maltohexaose | periplasm | - | malS [b3571] | -
AB6PGH: Arbutin 6-phosphate glucohydrolase | Arbutin 6-phosphate + H2O => D-Glucose 6-phosphate + Hydroquinone | cytosol | 3.2.1.86 | bglA [b2901] | -
3HCINNMH: 3-hydroxycinnamate hydroxylase | 3-hydroxycinnamic acid + H+ + NADH + O2 => 2,3-dihydroxicinnamic acid + H2O + NAD+ | cytosol | 1.14.13.127 | mhpA [b0347] | -
DHCINDO: 2,3-dihydroxycinnamate 1,2-dioxygenase | 2,3-dihydroxicinnamic acid + O2 => H+ + 2-hydroxy-6-ketononatrienedioate | cytosol | 1.13.11.16 | mhpB [b0348] | -
HKNTDH: 2-hydroxy-6-ketononotrienedioate hydrolase | H2O + 2-hydroxy-6-ketononatrienedioate => Fumarate + H+ + 2-Oxopent-4-enoate | cytosol | 3.7.1.14 | mhpC [b0349] | -
OP4ENH: 2-oxopent-4-enoate hydratase | H2O + 2-Oxopent-4-enoate => 4-Hydroxy-2-oxopentanoate | cytosol | 4.2.1.80 | mhpD [b0350] | -
HOPNTAL: 4-hydroxy-2-oxopentanoate aldolase | 4-Hydroxy-2-oxopentanoate => Acetaldehyde + Pyruvate | cytosol | 4.1.3.39, 4.1.2.n4 | mhpE [b0352] | -
ALDD2x: Aldehyde dehydrogenase (acetaldehyde, NAD) | Acetaldehyde + H2O + NAD+ => Acetate + 2 H+ + NADH | cytosol | 1.2.1.3, 1.2.1.5 | puuC [b1300] | -
ALDD2y: Aldehyde dehydrogenase (acetaldehyde, NADP) | Acetaldehyde + H2O + NADP+ => Acetate + 2 H+ + NADPH | cytosol | 1.2.1.4, 1.2.1.-, 1.2.1.5 | aldB [b3588] | -
DDPGALA: 2-dehydro-3-deoxy-6-phosphogalactonate aldolase | 2-Dehydro-3-deoxy-D-galactonate 6-phosphate <=> Glyceraldehyde 3-phosphate + Pyruvate | cytosol | 4.1.2.21, 4.1.2.55 | dgoA [b4477] | -
TGBPA: Tagatose-bisphosphate aldolase | D-Tagatose 1,6-biphosphate <=> Dihydroxyacetone phosphate + Glyceraldehyde 3-phosphate | cytosol | 4.1.2.40 | (kbaZ [b3132] and kbaY [b3137]) or (gatZ [b2095] and gatY [b2096]) | -
FCLPA: L-fuculose 1-phosphate aldolase | L-Fuculose 1-phosphate <=> Dihydroxyacetone phosphate + L-Lactaldehyde | cytosol | 4.1.2.17 | ygbL [b2738] or fucA [b2800] | -
G3PD2: Glycerol-3-phosphate dehydrogenase (NADP) | Glycerol 3-phosphate + NADP+ <=> Dihydroxyacetone phosphate + H+ + NADPH | cytosol | 1.1.1.94 | gpsA [b3608] | -
RMPA: Rhamnulose-1-phosphate aldolase | L-Rhamnulose 1-phosphate <=> Dihydroxyacetone phosphate + L-Lactaldehyde | cytosol | 4.1.2.19 | rhaD [b3902] | -
LCADi: Lactaldehyde dehydrogenase | H2O + L-Lactaldehyde + NAD+ => 2 H+ + L-Lactate + NADH | cytosol | 1.2.1.22 | aldA [b1415] | -
LCARS: Lacaldehyde reductase (S-propane-1,2-diol forming) | H+ + L-Lactaldehyde + NADH <=> (S)-Propane-1,2-diol + NAD+ | cytosol | 1.1.1.77 | fucO [b2799] | -
MCITL2: Methylisocitrate lyase | Methylisocitrate <=> Pyruvate + Succinate | cytosol | 4.1.3.30 | prpB [b0331] | -
PPCSCT: Propanoyl-CoA: succinate CoA-transferase | Propanoyl-CoA + Succinate => Propionate (n-C3:0) + Succinyl-CoA | cytosol | 2.8.3.1 | scpC [b2920] | -
ACCOAL: Acetate-CoA ligase (ADP-forming) | ATP + CoA + Propionate (n-C3:0) => ADP + Phosphate + Propanoyl-CoA | cytosol | 6.2.1.13 | acs [b4069] | -
MCITS: 2-methylcitrate synthase | H2O + Oxaloacetate + Propanoyl-CoA => 2-Methylcitrate + CoA + H+ | cytosol | 2.3.3.5 | prpC [b0333] | -
MCITD: 2-methylcitrate dehydratase | 2-Methylcitrate => Cis-2-Methylaconitate + H2O | cytosol | 4.2.1.79 | prpD [b0334] | -
MICITDr: 2-methylisocitrate dehydratase | Cis-2-Methylaconitate + H2O <=> Methylisocitrate | cytosol | 4.2.1.99 | acnB [b0118] | -
PTA2: Phosphate acetyltransferase | Phosphate + Propanoyl-CoA => CoA + Propanoyl phosphate | cytosol | 2.3.1.8, 2.3.1.222 | pta [b2297] | -
PPAKr: Propionate kinase | ADP + Propanoyl phosphate <=> ATP + Propionate (n-C3:0) | cytosol | 2.7.2.15 | tdcD [b3115] | -
MMM: Methylmalonyl-CoA mutase | Succinyl-CoA => (S)-Methylmalonyl-CoA | cytosol | - | scpA [b2917] | -
MMCD: Methylmalonyl-CoA decarboxylase | H+ + (S)-Methylmalonyl-CoA => CO2 + Propanoyl-CoA | cytosol | 4.1.1.9, 4.1.1.41 | scpB [b2919] | -
3HPPPNH: 3-(3-hydroxy-phenyl)propionate hydroxylase | 3-(3-hydroxy-phenyl)propionate + H+ + NADH + O2 => 3-(2,3-Dihydroxyphenyl)propanoate + H2O + NAD+ | cytosol | 1.14.13.127 | mhpA [b0347] | -
HPPPNDO: 2,3-dihydroxypheylpropionate 1,2-dioxygenase | 3-(2,3-Dihydroxyphenyl)propanoate + O2 => H+ + 2-Hydroxy-6-oxonona-2,4-diene-1,9-dioate | cytosol | 1.13.11.16 | mhpB [b0348] | -
HKNDDH: 2-hydroxy-6-ketonona-2,4-dienedioic acid hydrolase | H2O + 2-Hydroxy-6-oxonona-2,4-diene-1,9-dioate => H+ + 2-Oxopent-4-enoate + Succinate | cytosol | 3.7.1.14 | mhpC [b0349] | -
ACM6PH: N-acetylmuramate 6-phosphate hydrolase | N-acetylmuramate 6-phosphate + H2O => N-Acetyl-D-glucosamine 6-phosphate + D-Lactate | cytosol | 4.2.1.126 | murQ [b2428] | -
AGDC: N-acetylglucosamine-6-phosphate deacetylase | N-Acetyl-D-glucosamine 6-phosphate + H2O => Acetate + D-Glucosamine 6-phosphate | cytosol | 3.5.1.25 | nagA [b0677] | -
G6PDA: Glucosamine-6-phosphate deaminase | D-Glucosamine 6-phosphate + H2O => D-Fructose 6-phosphate + Ammonium | cytosol | 3.5.99.6 | nagB [b0678] | -
AMANAPEr: N-acetylmannosamine 6-phosphate epimerase | N-Acetyl-D-mannosamine 6-phosphate <=> N-Acetyl-D-glucosamine 6-phosphate | cytosol | 5.1.3.9 | nanE [b3223] | -
ACNML: N-Acetylneuraminate lyase | N-Acetylneuraminate => N-Acetyl-D-mannosamine + Pyruvate | cytosol | 4.1.3.3 | nanA [b3225] | -
AMANK: N-acetyl-D-mannosamine kinase | N-Acetyl-D-mannosamine + ATP => N-Acetyl-D-mannosamine 6-phosphate + ADP + H+ | cytosol | 2.7.1.60 | nanK [b3222] | -
ADNUC: Adenosine hydrolase | Adenosine + H2O => Adenine + D-Ribose | cytosol | 3.2.2.8, 3.2.2.7, 3.2.2.1 | rihC [b0030] | -
RBK: Ribokinase | ATP + D-Ribose => ADP + H+ + Alpha-D-Ribose 5-phosphate | cytosol | 2.7.1.15 | rbsK [b3752] | -
PPM: Phosphopentomutase | Alpha-D-Ribose 1-phosphate <=> Alpha-D-Ribose 5-phosphate | cytosol | 5.4.2.7, 5.4.2.2 | yhfW [b3380] or deoB [b4383] | -
R5PP: Ribose 5-phosphate phosphatase | H2O + Alpha-D-Ribose 5-phosphate => Phosphate + D-Ribose | cytosol | - | ybiV [b0822] | -
ALCD19: Alcohol dehydrogenase (glycerol) | D-Glyceraldehyde + H+ + NADH <=> Glycerol + NAD+ | cytosol | 1.1.1.72, 1.1.1.21 | frmA [b0356] | -
GLYCDx: Glycerol dehydrogenase | Glycerol + NAD+ => Dihydroxyacetone + H+ + NADH | cytosol | 1.1.1.6 | gldA [b3945] | -
DHAPT: Dihydroxyacetone phosphotransferase | Dihydroxyacetone + Phosphoenolpyruvate => Dihydroxyacetone phosphate + Pyruvate | cytosol | 2.7.1.121 | dhaK [b1200] and dhaL [b1199] and dhaM [b1198] and ptsH [b2415] and ptsI [b2416] | -
GLYK: Glycerol kinase | ATP + Glycerol => ADP + Glycerol 3-phosphate + H+ | cytosol | 2.7.1.30 | glpK [b3926] | -
G3PT: Glycerol-3-phosphatase | Glycerol 3-phosphate + H2O => Glycerol + Phosphate | cytosol | 3.1.3.2, 3.1.3.21 | ybiV [b0822] | -
ALDD19xr: Aldehyde dehydrogenase (phenylacetaldehyde, NAD) | H2O + NAD+ + Phenylacetaldehyde <=> 2 H+ + NADH + Phenylacetic acid | cytosol | 1.2.1.5, 1.2.1.39 | feaB [b1385] | -
PACCOAL: Phenylacetate-CoA ligase | ATP + CoA + Phenylacetic acid => AMP + Phenylacetyl-CoA + Diphosphate | cytosol | 6.2.1.30 | paaK [b1398] | -
PACCOAE: Ring 1,2-phenylacetyl-CoA epoxidase (NADPH) | H+ + NADPH + O2 + Phenylacetyl-CoA => H2O + NADP+ + Ring 1,2-epoxyphenylacetyl-CoA | cytosol | - | paaA [b1388] and paaB [b1389] and paaC [b1390] and paaD [b1391] and paaE [b1392] | -
REPHACCOAI: Ring 1,2-epoxyphenylacetyl-CoA isomerase (oxepin-CoA forming) | Ring 1,2-epoxyphenylacetyl-CoA <=> 2-oxepin-2(3H)-ylideneacetyl-CoA | cytosol | - | paaG [b1394] | -
OXCOAHDH: Oxepin-CoA hydrolase/ 3-oxo-5,6-dehydrosuberyl-CoA semialdehyde dehydrogenase (NADP+) | 2-oxepin-2(3H)-ylideneacetyl-CoA + 2 H2O + NADP+ => 3-oxo-5,6-dehydrosuberyl-CoA + 2 H+ + NADPH | cytosol | - | paaZ [b1387] | -
OXDHCOAT: 3-oxo-5,6-dehydrosuberyl-CoA thiolase | 3-oxo-5,6-dehydrosuberyl-CoA + CoA => 2,3-dehydroadipyl-CoA + Acetyl-CoA | cytosol | 2.3.1.223 | paaG [b1394] and paaJ [b1397] | -
DHACOAH: 2,3-dehydroadipyl-CoA hydratase | 2,3-dehydroadipyl-CoA + H2O <=> (3S)-3-Hydroxyadipyl-CoA | cytosol | 4.2.1.17 | paaF [b1393] | -
HADPCOADH3: 3-hydroxyadipyl-CoA dehydrogenase (NAD+) | (3S)-3-Hydroxyadipyl-CoA + NAD+ <=> H+ + NADH + 3-Oxoadipyl-CoA | cytosol | 1.1.1.35, 1.1.1.157 | paaH [b1395] | -
3OXCOAT: 3-oxoadipyl-CoA thiolase | CoA + 3-Oxoadipyl-CoA => Acetyl-CoA + Succinyl-CoA | cytosol | 2.3.1.16, 2.3.1.174 | paaJ [b1397] | -
ACACCT: Acetyl-CoA:acetoacetyl-CoA transferase | Acetoacetate + Acetyl-CoA => Acetoacetyl-CoA + Acetate | cytosol | 2.8.3.9, 2.8.3.8 | atoD [b2221] and atoA [b2222] | -
BUTCT: Acetyl-CoA:butyrate-CoA transferase | Acetyl-CoA + Butyrate (n-C4:0) => Acetate + Butanoyl-CoA | cytosol | 2.8.3.8 | atoD [b2221] and atoA [b2222] | -
HXCT: Acetyl-CoA:hexanoate-CoA transferase | Acetyl-CoA + Hexanoate (n-C6:0) => Acetate + Hexanoyl-CoA (n-C6:0CoA) | cytosol | 2.8.3.8 | atoD [b2221] and atoA [b2222] | -
ALDD3y: Aldehyde dehydrogenase (propanal, NADP) | H2O + NADP+ + Propanal => 2 H+ + NADPH + Propionate (n-C3:0) | cytosol | - | aldB [b3588] | -
ALDD4: Aldehyde dehydrogenase (butanal, NAD) | Butanal + H2O + NAD+ => Butyrate (n-C4:0) + 2 H+ + NADH | cytosol | - | - | -
ALLK: Allose kinase | D-Allose + ATP => ADP + D-Allose 6-phosphate + H+ | cytosol | 2.7.1.55 | alsK [b4084] | -
ALLPI: Allose 6-phosphate isomerase | D-Allose 6-phosphate <=> Allulose 6-phosphate | cytosol | 5.3.1.6 | rpiB [b4090] | -
ALLTAMH: Allantoate amidohydrolase | Allantoate + 2 H2O + 2 H+ => CO2 + 2 Ammonium + (-)-Ureidoglycolate | cytosol | 3.5.3.9 | allC [b0516] | -
URDGLYCD: Ureidoglycolate dehydrogenase | NAD+ + (-)-Ureidoglycolate => H+ + NADH + Oxalureate | cytosol | 1.1.1.154, 1.1.1.350 | allD [b0517] | -
ALTRH: Altronate hydrolase | D-Altronate => 2-Dehydro-3-deoxy-D-gluconate + H2O | cytosol | 4.2.1.7 | uxaA [b3091] | -
DDGLK: 2-dehydro-3-deoxygluconokinase | 2-Dehydro-3-deoxy-D-gluconate + ATP => 2-Dehydro-3-deoxy-D-gluconate 6-phosphate + ADP + H+ | cytosol | 2.7.1.45, 2.7.1.178 | kdgK [b3526] | -
CINNDO: Cinnamate dioxygenase | Trans-Cinnamate + H+ + NADH + O2 => Cis-3-(3-carboxyethenyl)-3,5-cyclohexadiene-1,2-diol + NAD+ | cytosol | 1.14.12.19 | hcaE [b2538] and hcaF [b2539] and hcaC [b2540] and hcaD [b2542] | -
DHCIND: 2,3-dihydroxycinnamate dehydrogenase | Cis-3-(3-carboxyethenyl)-3,5-cyclohexadiene-1,2-diol + NAD+ => 2,3-dihydroxicinnamic acid + H+ + NADH | cytosol | 1.3.1.87 | hcaB [b2541] | -
ARAI: L-arabinose isomerase | L-Arabinose <=> L-Ribulose | cytosol | 5.3.1.4, 5.3.1.5 | araA [b0062] | -
RBK_L1: L-ribulokinase (L-ribulose) | ATP + L-Ribulose => ADP + H+ + L-Ribulose 5-phosphate | cytosol | 2.7.1.16 | araB [b0063] | -
RBP4E: L-ribulose-phosphate 4-epimerase | L-Ribulose 5-phosphate <=> D-Xylulose 5-phosphate | cytosol | 5.1.3.4 | ulaF [b4198] or sgbE [b3583] or araD [b0061] | -
CYTDH: Cytidine hydrolase | Cytidine + H2O => Cytosine + D-Ribose | cytosol | 3.2.2.3, 3.2.2.8 | rihB [b2162] or rihA [b0651] or rihC [b0030] | -
DAPAL: 2,3-diaminopropionate amonnia lyase | 2,3-diaminopropionate + H2O => 2 Ammonium + Pyruvate | cytosol | 4.3.1.15 | ygeX [b2871] | -
DC6PH: Diacetylchitobiose-6-phosphate hydrolase | Diacetylchitobiose-6-phosphate + H2O => N-Acetyl-D-glucosamine 6-phosphate + N-Acetyl-D-glucosamine | cytosol | - | chbF [b1734] | -
FFSD: Beta-fructofuranosidase | H2O + Sucrose 6-phosphate => D-Fructose + D-Glucose 6-phosphate | cytosol | 3.2.1.26 | - | -
DOGULNR: 2,3 dioxo-L-gulonate reductase | 2,3-Dioxo-L-gulonate + H+ + NADH => 3-Dehydro-L-gulonate + NAD+ | cytosol | 1.1.1.130 | yiaK [b3575] | -
3KGK: 3-keto-L-gulonate kinase | 3-Dehydro-L-gulonate + ATP => 3-keto-L-gulonate-6-phosphate + ADP + H+ | cytosol | 2.7.1.53 | lyxK [b3580] | -
KG6PDC: 3-keto-L-gulonate 6-phosphate decarboxylase | 3-keto-L-gulonate-6-phosphate + H+ => CO2 + L-Xylulose 5-phosphate | cytosol | 4.1.1.85 | ulaD [b4196] or sgbH [b3581] | -
X5PL3E: L-xylulose 5-phosphate 3-epimerase | L-Xylulose 5-phosphate => L-Ribulose 5-phosphate | cytosol | 5.-.-.-, 5.1.3.22 | ulaE [b4197] | -
DHPTDNR: Dihydropteridine reductase | 6,7-Dihydropteridine + 3 H+ + NADPH => NADP+ + 5,6,7,8-tetrahydropteridine | cytosol | 1.5.1.34 | nfsB [b0578] | - Closed in the default model.
DHPTDNRN: Dihydropteridine reductase (NADH) | 6,7-Dihydropteridine + 3 H+ + NADH => NAD+ + 5,6,7,8-tetrahydropteridine | cytosol | 1.5.1.34 | nfsB [b0578] | - Closed in the default model.
DTARTD: D(-)-tartrate dehydratase | D-tartrate => H2O + Oxaloacetate | cytosol | 4.2.1.81 | fumB [b4122] | -
DKGLCNR1: 2,5-diketo-D-gluconate reductase | 2,5-diketo-D-gluconate + H+ + NADPH => 2-Dehydro-L-gulonate + NADP+ | cytosol | - | dkgB [b0207] or dkgA [b3012] | -
2DGULRGx: 2-Dehydro-L-gulonate reductase to gluconate (NADH) | 2-Dehydro-L-gulonate + H+ + NADH => D-Gluconate + NAD+ | cytosol | - | ghrB [b3553] | -
5DGLCNR: 5-dehydro-D-gluconate reductase | 5-Dehydro-D-gluconate + H+ + NADPH <=> D-Gluconate + NADP+ | cytosol | 1.1.1.69 | idnO [b4266] | -
GNK: Gluconokinase | ATP + D-Gluconate => 6-Phospho-D-gluconate + ADP + H+ | cytosol | 2.7.1.12 | idnK [b4268] or gntK [b3437] | -
2DGULRGy: 2-Dehydro-L-gulonate reductase to gluconate (NADPH) | 2-Dehydro-L-gulonate + H+ + NADPH => D-Gluconate + NADP+ | cytosol | - | ghrB [b3553] | -
2DGULRx: 2-dehydro-L-gulonate reductase (NADH) | 2-Dehydro-L-gulonate + H+ + NADH => L-Idonate + NAD+ | cytosol | - | ghrB [b3553] | -
IDOND: L-idonate 5-dehydrogenase | 5-Dehydro-D-gluconate + H+ + NADH <=> L-Idonate + NAD+ | cytosol | 1.1.1.264, 1.1.1.366 | idnD [b4267] | -
2DGULRy: 2-dehydro-L-gulonate reductase (NADPH) | 2-Dehydro-L-gulonate + H+ + NADPH => L-Idonate + NADP+ | cytosol | - | ghrB [b3553] | -
DKGLCNR2x: 2,5-diketo-D-gluconate reductase (NADH) | 2,5-diketo-D-gluconate + H+ + NADH => 5-Dehydro-D-gluconate + NAD+ | cytosol | - | ghrB [b3553] | -
IDOND2: L-indonate 5-dehydrogenase (NADP) | 5-Dehydro-D-gluconate + H+ + NADPH => L-Idonate + NADP+ | cytosol | 1.1.1.264 | idnD [b4267] | -
DKGLCNR2y: 2,5-diketo-D-gluconate reductase (NADPH) | 2,5-diketo-D-gluconate + H+ + NADPH => 5-Dehydro-D-gluconate + NADP+ | cytosol | 1.1.1.215 | ghrB [b3553] | -
ASCBPL: L-ascorbate 6-phosphate lactonase | L-ascorbate-6-phosphate + H2O => 3-keto-L-gulonate-6-phosphate + H+ | cytosol | 3.1.1.- | ulaG [b4192] | -
FRUK: Fructose-1-phosphate kinase | ATP + D-Fructose 1-phosphate => ADP + D-Fructose 1,6-bisphosphate + H+ | cytosol | 2.7.1.56 | fruK [b2168] | -
FRULYSE: Fructoselysine 3-epimerase | Psicoselysine <=> Fructoselysine | cytosol | - | frlC [b4474] | -
FRULYSK: Fructoselysine Kinase | ATP + Fructoselysine => ADP + Fructoselysine Phosphate + H+ | cytosol | - | frlD [b3374] | -
G2PP: Glycerol-2-phosphate phosphatase | Glycerol 2-phosphate + H2O => Glycerol + Phosphate | cytosol | 3.1.3.19 | suhB [b2533] | -
G2PPpp: Glycerol 2-phosphate phosphatase (periplasmic) | Glycerol 2-phosphate + H2O => Glycerol + Phosphate | periplasm | 3.1.3.19 | aphA [b4055] | -
FCI: L-fucose isomerase | L-Fucose <=> L-fuculose | cytosol | 5.3.1.3 | fucI [b2802] | -
FCLK: L-fuculokinase | ATP + L-fuculose => ADP + L-Fuculose 1-phosphate + H+ | cytosol | 2.7.1.51 | fucK [b2803] | -
GALCTD: Galactarate dehydratase | D-Galactarate => 5-Dehydro-4-deoxy-D-glucarate + H2O | cytosol | 4.2.1.42 | garD [b3128] | -
GLCRAL: 5-dehydro-4-deoxyglucarate aldolase | 5-Dehydro-4-deoxy-D-glucarate => 2-Hydroxy-3-oxopropanoate + Pyruvate | cytosol | 4.1.2.20 | garL [b3126] | -
HPYRI: Hydroxypyruvate isomerase | Hydroxypyruvate <=> 2-Hydroxy-3-oxopropanoate | cytosol | 5.3.1.22 | hyi [b0508] | -
TRSARr: Tartronate semialdehyde reductase | 2-Hydroxy-3-oxopropanoate + H+ + NADH <=> (R)-Glycerate + NAD+ | cytosol | 1.1.1.60 | glxR [b0509] or garR [b3125] | -
GALCTLO: L-galactonate oxidoreductase | L-Galactonate + NAD+ => H+ + NADH + D-Tagaturonate | cytosol | 1.1.1. | lgoD [b4358] | -
GUI2: Glucuronate isomerase (D-galacturonate) | D-Galacturonate <=> D-Tagaturonate | cytosol | 5.3.1.12 | uxaC [b3092] | -
TAGURr: Tagaturonate reductase | D-Altronate + NAD+ <=> H+ + NADH + D-Tagaturonate | cytosol | 1.1.1.58 | uxaB [b1521] | -
GALCTND: Galactonate dehydratase | D-Galactonate => 2-Dehydro-3-deoxy-D-galactonate + H2O | cytosol | 4.2.1.140, 4.2.1.6 | dgoD [b4478] | -
DDGALK: 2-dehydro-3-deoxygalactonokinase | 2-Dehydro-3-deoxy-D-galactonate + ATP => 2-Dehydro-3-deoxy-D-galactonate 6-phosphate + ADP + H+ | cytosol | 2.7.1.58, 2.7.1.178 | dgoK [b3693] | -
GLCRD: Glucarate dehydratase | D-Glucarate => 5-Dehydro-4-deoxy-D-glucarate + H2O | cytosol | 4.2.1.40 | gudX [b2788] or gudD [b2787] | -
GALM2pp: Aldose-1-epimerase | Beta D-Galactose => D-Galactose | periplasm | 5.1.3.3 | galM [b0756] | -
GALS3: A-galactosidase (melibiose) | H2O + Melibiose => D-Galactose + D-Glucose | cytosol | 3.2.1.22 | melA [b4119] | -
GALKr: Galactokinase | ATP + D-Galactose <=> ADP + Alpha-D-Galactose 1-phosphate + H+ | cytosol | 2.7.1.6 | wcaK [b2045] or galK [b0757] | -
GLTPD: Galactitol-1-phosphate dehydrogenase | Galactitol 1-phosphate + NAD+ <=> H+ + NADH + D-Tagatose 6-phosphate | cytosol | 1.1.1.251 | gatD [b2091] | -
PFK_2: Phosphofructokinase | ATP + D-Tagatose 6-phosphate => ADP + H+ + D-Tagatose 1,6-biphosphate | cytosol | 2.7.1.11, 2.7.1.144, 2.7.1.56 | pfkA [b3916] | -
GUI1: Glucuronate isomerase (D-glucuronate) | D-Glucuronate <=> D-Fructuronate | cytosol | 5.3.1.12 | uxaC [b3092] | -
MANAO: Mannonate oxidoreductase | D-Mannonate + NAD+ <=> D-Fructuronate + H+ + NADH | cytosol | 1.1.1.57 | uxuB [b4323] | -
HPYRRx: Hydroxypyruvate reductase (NADH) | H+ + Hydroxypyruvate + NADH => (R)-Glycerate + NAD+ | cytosol | 1.1.1.26, 1.1.1.29, 1.1.1.81 | ghrA [b1033] or ghrB [b3553] | -
HPYRRy: Hydroxypyruvate reductase (NADPH) | H+ + Hydroxypyruvate + NADPH => (R)-Glycerate + NADP+ | cytosol | 1.1.1.79, 1.1.1.81 | ghrA [b1033] or ghrB [b3553] | -
LACZ: B-galactosidase | H2O + Lactose => D-Galactose + D-Glucose | cytosol | 3.2.1.23, 3.2.1.108 | lacZ [b0344] | -
LACZpp: B-galactosidase | H2O + Lactose => D-Galactose + D-Glucose | periplasm | 3.2.1.23, 3.2.1.108 | bglX [b2132] | -
LYXI: Lyxose isomerase | L-Lyxose => L-Xylulose | cytosol | 5.3.1.- | rhaA [b3903] | -
XYLK2: L-xylulokinase | ATP + L-Xylulose => ADP + H+ + L-Xylulose 5-phosphate | cytosol | 2.7.1.53 | araB [b0063] or lyxK [b3580] | -
MALDDH: Malate decarboxylating oxidoreductase (decarboxylating) | D-Malate + NAD+ => CO2 + NADH + Pyruvate | cytosol | 1.1.1.83 | dmlA [b1800] | -
MANPGH: 2-O-alpha-mannosyl-6-phosphate-D-glycerate hydrolase | H2O + 2(alpha-D-Mannosyl-6-phosphate)-D-glycerate => (R)-Glycerate + D-Mannose 6-phosphate | cytosol | 3.2.1.170 | mngB [b0732] | -
MN6PP: Mannose 6-phosphate phosphatase | H2O + D-Mannose 6-phosphate => D-Mannose + Phosphate | cytosol | - | ybiV [b0822] | -
HEX4: Hexokinase (D-mannose:ATP) | ATP + D-Mannose => ADP + H+ + D-Mannose 6-phosphate | cytosol | 2.7.1.1, 2.7.1.7 | - | -
PMANM: Phosphomannomutase | D-Mannose 1-phosphate <=> D-Mannose 6-phosphate | cytosol | 5.4.2.8 | cpsG [b2048] | -
MNNH: D-mannonate hydrolyase | D-Mannonate => 2-Dehydro-3-deoxy-D-gluconate + H2O | cytosol | 4.2.1.8 | uxuA [b4322] | -
OBTFL: 2-Oxobutanoate formate lyase | 2-Oxobutanoate + CoA => Formate + Propanoyl-CoA | cytosol | 2.3.1.54 | ((pflA [b0902] and pflB [b0903]) and grcA [b2579]) or (pflA [b0902] and pflB [b0903]) or (pflA [b0902] and tdcE [b3114]) | -
FORCT: Formyl-CoA Transferase | Formyl-CoA(4-) + Oxalate <=> Formate + Oxalyl-CoA | cytosol | 2.8.3.16 | frc [b2374] | -
OXCDC: Oxalyl-CoA decarboxylase | H+ + Oxalyl-CoA => CO2 + Formyl-CoA(4-) | cytosol | 4.1.1.8 | oxc [b2373] | -
PGLYCP: Phosphoglycolate phosphatase | 2-Phosphoglycolate + H2O => Glycolate + Phosphate | cytosol | 3.1.3.18 | gph [b3385] | -
GLYCTO2: Glycolate oxidase | Glycolate + Ubiquinone-8 => Glyoxylate + Ubiquinol-8 | cytosol | - | glcD [b2979] and glcF [b4467] and glcE [b4468] | -
GLYCTO3: Glycolate oxidase | Glycolate + Menaquinone 8 => Glyoxylate + Menaquinol 8 | cytosol | - | glcD [b2979] and glcF [b4467] and glcE [b4468] | -
GLYCTO4: Glycolate oxidase | 2-Demethylmenaquinone 8 + Glycolate => 2-Demethylmenaquinol 8 + Glyoxylate | cytosol | - | glcD [b2979] and glcF [b4467] and glcE [b4468] | -
PHYTSpp: Phytase (periplasm) | 6 H2O + Myo-Inositol hexakisphosphate => Myo-Inositol + 6 Phosphate | periplasm | - | appA [b0980] | -
PPM2: Phosphopentomutase 2 (deoxyribose) | 2-Deoxy-D-ribose 1-phosphate <=> 2-Deoxy-D-ribose 5-phosphate | cytosol | 5.4.2.7 | deoB [b4383] | -
DRPA: Deoxyribose-phosphate aldolase | 2-Deoxy-D-ribose 5-phosphate => Acetaldehyde + Glyceraldehyde 3-phosphate | cytosol | 4.1.2.4 | deoC [b4381] | -
PPPNDO: Phenylpropanoate Dioxygenase | H+ + NADH + O2 + Phenylpropanoate => Cis-3-(3-carboxyethyl)-3,5-cyclohexadiene-1,2-diol + NAD+ | cytosol | 1.14.12.19 | hcaE [b2538] and hcaF [b2539] and hcaC [b2540] and hcaD [b2542] | -
DHPPD: 2,3-dihydroxyphenylpropionate dehydrogenase | Cis-3-(3-carboxyethyl)-3,5-cyclohexadiene-1,2-diol + NAD+ => 3-(2,3-Dihydroxyphenyl)propanoate + H+ + NADH | cytosol | 1.3.1.87 | hcaB [b2541] | -
R1PK: Ribose 1-phosphokinase | ATP + Alpha-D-Ribose 1-phosphate => ADP + H+ + D-Ribose 1,5-bisphosphate | cytosol | - | - | -
R15BPK: Ribose-1,5-bisphosphokinase | ATP + D-Ribose 1,5-bisphosphate => ADP + 5-Phospho-alpha-D-ribose 1-diphosphate | cytosol | 2.7.4.23 | phnN [b4094] | -
R5PPpp: Ribose 5-phosphate phosphatase | H2O + Alpha-D-Ribose 5-phosphate => Phosphate + D-Ribose | periplasm | - | aphA [b4055] | -
TARTD: L(+)-tartrate dehydratase | L-tartrate => H2O + Oxaloacetate | cytosol | 4.2.1.32 | ttdA [b3061] and ttdB [b3062] | -
TAUDO: Taurine dioxygenase | 2-Oxoglutarate + O2 + Taurine => Aminoacetaldehyde + CO2 + H+ + Sulfite + Succinate | cytosol | 1.14.11.17 | tauD [b0368] | -
TREHpp: Alpha,alpha-trehalase (periplasm) | H2O + Trehalose => 2 D-Glucose | periplasm | 3.2.1.28 | treA [b1197] | -
UACGALPpp: UDP-N-acetyl-D-galactosamine pyrophosphohydrolase (periplasm) | H2O + UDP-N-acetyl-D-galactosamine => N-Acetyl-D-galactosamine 1-phosphate + 2 H+ + UMP | periplasm | 3.6.1.45 | ushA [b0480] | -
ACGAL1PPpp: N-acetyl-D-galactosamine 1-phosphatase (periplasm) | N-Acetyl-D-galactosamine 1-phosphate + H2O => N-Acetyl-D-galactosamine + Phosphate | periplasm | 3.1.3.10 | - | -
URIH: Uridine hydrolase | H2O + Uridine => D-Ribose + Uracil | cytosol | 3.2.2.3 | rihB [b2162] or rihA [b0651] or rihC [b0030] | -
UACGAMPpp: UDP-N-acetyl-D-glucosamine pyrophosphohydrolase (periplasm) | H2O + UDP-N-acetyl-D-glucosamine => N-Acetyl-D-glucosamine 1-phosphate + 2 H+ + UMP | periplasm | 3.6.1.45 | ushA [b0480] | -
ACGAM1PPpp: N-acetyl-D-glucosamine 1-phosphatase (periplasm) | N-Acetyl-D-glucosamine 1-phosphate + H2O => N-Acetyl-D-glucosamine + Phosphate | periplasm | 3.1.3.10 | - | -
UDPGALPpp: UDPgalactose pyrophosphohydrolase | H2O + UDPgalactose => Alpha-D-Galactose 1-phosphate + 2 H+ + UMP | periplasm | 3.6.1.45 | ushA [b0480] | -
GAL1PPpp: D-galactose 1-phosphatase | Alpha-D-Galactose 1-phosphate + H2O => D-Galactose + Phosphate | periplasm | 3.1.3.94 | agp [b1002] | -
XYLI1: Xylose isomerase | D-Xylose <=> D-Xylulose | cytosol | 5.3.1.5 | xylA [b3565] | -
XYLK: Xylulokinase | ATP + D-Xylulose => ADP + H+ + D-Xylulose 5-phosphate | cytosol | 2.7.1.17 | araB [b0063] or xylB [b3564] | -
UDPGPpp: UDPglucose pyrophosphohydrolase | H2O + UDPglucose => D-Glucose 1-phosphate + 2 H+ + UMP | periplasm | 3.6.1.8, 3.6.1.45, 3.6.1.9 | ushA [b0480] | -
RMI: L-rhamnose isomerase | L-Rhamnose <=> L-Rhamnulose | cytosol | 5.3.1.14 | rhaA [b3903] | -
RMK: Rhamnulokinase | ATP + L-Rhamnulose => ADP + H+ + L-Rhamnulose 1-phosphate | cytosol | 2.7.1.5 | rhaB [b3904] | -
UGLCURPpp: UDP-D-glucuronate pyrophosphohydrolase (periplasm) | H2O + UDP-D-glucuronate => D-Glucuronate 1-phosphate + 2 H+ + UMP | periplasm | - | ushA [b0480] | -
GUR1PPpp: Glucuronate 1-phosphate phosphatase (periplasm) | D-Glucuronate 1-phosphate + H2O => D-Glucuronate + Phosphate | periplasm | - | - | -
GGPTRCS: Gamma glutamyl putrescine synthase | ATP + L-Glutamate + Putrescine => ADP + Gamma-glutamyl-putrescine + H+ + Phosphate | cytosol | 6.3.1.11 | puuA [b1297] | -
GGPTRCO: Gamma glutamyl putrescine oxidase | Gamma-glutamyl-putrescine + H2O + O2 => Gamma-glutamyl-gamma-butyraldehyde + Hydrogen peroxide + Ammonium | cytosol | - | puuB [b1301] | -
GGGABADr: Gamma-glutamyl-gamma aminobutyric acid dehydrogenase | Gamma-glutamyl-gamma-butyraldehyde + H2O + NADP+ <=> Gamma-glutamyl-gamma aminobutyric acid + 2 H+ + NADPH | cytosol | 1.2.1.- | puuC [b1300] | -
GGGABAH: Gamma-glutamyl-gamma-aminobutyric acid hydrolase | Gamma-glutamyl-gamma aminobutyric acid + H2O => 4-Aminobutanoate + L-Glutamate | cytosol | 3.5.1.94 | puuD [b1298] | -

Genes: ghrB, kdsD, gutQ, amyA, malS, bglA, mhpA, atoD, atoA, lyxK, acs, murQ, paaJ, nanA, idnO, malQ, rihC, frmA, nagA, feaB, puuC, nanE, aldB, alsK, rpiB, allC, nanK, alsE, uxaA, hcaE, hcaF, hcaC, hcaD, araA, rihB, rihA, ygeX, dgoK, kdgK, dgoA, paaF, dhaK, dhaL, dhaM, ptsH, ptsI, chbF, hcaB, mhpB, yiaK, deoC, nfsB, fumB, dkgB, dkgA, ulaG, fucK, ygbL, fucA, ybiV, frc, fruK, frlB, frlC, frlD, suhB, aphA, gpsA, fucI, puuA, nagB, maa, agp, garD, lgoD, dgoD, garL, gudX, gudD, wcaK, galK, galM, melA, gatD, puuD, puuB, gldA, uxaC, glcD, glcF, glcE, glpK, paaH, idnK, gntK, mak, mhpC, mhpE, hyi, ghrA, ulaD, sgbH, idnD, lacZ, bglX, aldA, fucO, rhaA, mtlD, dmlA, manA, uxuB, mngB, prpD, prpB, prpC, acnB, malZ, malP, scpB, scpA, uxuA, oxc, paaZ, paaG, paaA, paaB, paaC, paaD, paaE, paaK, pflA, pflB, grcA, tdcE, mhpD, gph, yqaB, pgm, pfkA, cpsG, appA, tdcD, scpC, yhfW, deoB, srlD, pta, phnN, uxaB, ttdA, ttdB, tauD, rbsK, araB, treC, otsB, otsA, ulaF, sgbE, araD, treF, treA, kbaZ, kbaY, gatZ, gatY, glxR, garR, ushA, ulaE, galE, xylA, xylB, rhaB, galT, rhaD, allD